Organism: Klebsiella pneumoniae subsp. pneumoniae (strain ATCC 700721 / MGH 78578)

Member: L-rhamnose mutarotase, gene rhaM (KPN78578_41600), UniProt A6TGA0, EC 5.1.3.32
  alpha-L-rhamnose = beta-L-rhamnose [RHEA:25584]
  Location: Cytoplasm
  Evidence for the pathway: by sequence model

Pathway: L-rhamnose metabolism (carbohydrate metabolism) in Klebsiella pneumoniae subsp. pneumoniae (strain ATCC 700721 / MGH 78578).
